Candidate Homo sapiens genes, from OCR of the figure and alias matching: LY96, SAA2, PMAIP1, IRF4, FMOD, PCSK9

Caption: Ingenuity pathway Analysis network 1 depicting relationships among up-regulated genes in SB300 infection group relative to that of SB1117 infection group at 8 hours. Intensity of the red color indicates the degree of up-regulation. Nodes are displayed using various shapes that represent the functional class of the gene product. Edges are displayed with various labels that describe the nature of relationship between the nodes: ___ represents direct relationship; ----- represents indirect relationship; → represents acts on.
Paper: Eukaryotic signaling pathways targeted by Salmonella effector protein AvrA in intestinal infection in vivo. Xingyin Liu, et al. BMC Microbiol. 2010;10:326-326. PMC3027599, F5
Pathway figure: Ingenuity pathway Analysis network 1 depicting relationships among up-regulated genes in SB300 infection group relative to that of SB1117 infection group at 8 hours
